# teichoic acid ribitol-phosphate primase
KEGG ortholog K21592
Symbol: tarK
EC: 2.7.8.46

Reactions catalysed
- CDP-ribitol + 4-O-[(2R)-1-Glycerophospho]-N-acetyl-beta-D-mannosaminyl-(1->4)-N-acetyl-alpha-D-glucosaminyl-diphospho-ditrans,octacis-undecaprenol <=> CMP + 4-O-[1-D-Ribitylphospho-(2R)-1-glycerophospho]-N-acetyl-beta-D-mannosaminyl-(1->4)-N-acetyl-alpha-D-glucosaminyl-diphospho-ditrans,octacis-undecaprenol (R11613)
- CDP-ribitol + 4-O-[(2R)-1-Glycerophospho]-N-acetyl-beta-D-mannosaminyl-(1->4)-N-acetyl-alpha-D-glucosaminyl-diphospho-ditrans,octacis-undecaprenol <=> CMP + Und-PP-GlcNAc-ManNAc-GroP-RboP (R12864)

Pathways
- Teichoic acid biosynthesis (map00552)

Functional classification
- Enzymes > 2. Transferases > 2.7  Transferring phosphorus-containing groups > 2.7.8  Transferases for other substituted phosphate groups > 2.7.8.46  teichoic acid ribitol-phosphate primase

Cross-references
- COG: COG1887

References
- Brown S et al. Staphylococcus aureus and Bacillus subtilis W23 make polyribitol wall teichoic acids using different enzymatic pathways. Chem Biol 17:1101-10 (2010) doi:10.1016/j.chembiol.2010.07.017
